A human gene variant entry

[Variations]
  mutations; OmimVar: 601232

[Networks]
  PI3K signaling (nt06530)

[Diseases]
  Combined immunodeficiency (H00093)

Name of this variant: PIK3CG mutation
KEGG variant 5294v1, Homo sapiens
Type: Loss of function
Gene: PIK3CG  phosphatidylinositol 4,5-bisphosphate 3-kinase catalytic subunit gamma isoform

[References]
  Takeda AJ et al. Human PI3Kgamma deficiency and its microbiota-dependent mouse model reveal immunodeficiency and tissue immunopathology. Nat Commun 10:4364 (2019) PMID:31554793
